Curated chemical-gene interactions, Comparative Toxicogenomics Database
Organism: Homo sapiens

The compound results in decreased phosphorylation of protein:
- AKT1, GSK3B, MAPK1, MAPK3, PTK2 (PMID 30660566)

The compound results in decreased expression of mRNA:
- MMP2, MMP9, PTGS2, RELA, VEGFA (PMID 30660566)

The compound results in decreased expression of protein:
- CCND1, CCNE1, CDK2, CDK6 (PMID 30660566)

The compound results in decreased activity of protein:
- MMP2, MMP9 (PMID 30660566)

The compound results in increased expression of mRNA:
- TIMP1, TIMP2 (PMID 30660566)

The compound results in increased expression of protein:
- CDKN1A (PMID 30660566)

Interactions in context:
- the compound binds to [ITGA2B protein binds to ITGB3 protein] (PMID 21475772)
- the compound inhibits the reaction [VTN protein binds to [ITGA5 protein binds to ITGB3 protein]] (PMID 21475772)

Effects on cell and tissue processes:
- the compound results in decreased cell chemotaxis, in Breast, Cell Line, Tumor (PMID 30660566)
- the compound results in decreased cellular metabolic process, in Breast, Cell Line, Tumor (PMID 30660566)
- [the compound results in increased negative regulation of mitotic cell cycle] which results in increased G0 to G1 transition, in Breast, Cell Line, Tumor (PMID 30660566)
- [the compound results in increased negative regulation of mitotic cell cycle] which results in decreased G2/M transition of mitotic cell cycle, in Breast, Cell Line, Tumor (PMID 30660566)
- [the compound results in increased negative regulation of mitotic cell cycle] which results in decreased mitotic S phase, in Breast, Cell Line, Tumor (PMID 30660566)
- the compound results in increased negative regulation of mitotic cell cycle, in Breast, Cell Line, Tumor (PMID 30660566)
- the compound inhibits the reaction [Adenosine Diphosphate results in increased platelet aggregation], in Plasma (PMID 21475772)
- the compound inhibits the reaction [convulxin results in increased platelet aggregation], in Plasma (PMID 21475772)
- the compound inhibits the reaction [convulxin results in increased platelet aggregation], in Blood Platelets (PMID 22311975)
- the compound results in decreased wound healing, spreading of cells, in Breast, Cell Line, Tumor (PMID 30660566)

Compound: tablysin-15, Tabanus yao (MeSH C561917)
